IL11RA (interleukin 11 receptor, alpha)
Signalling relations curated in SPIKE. Organism: Homo sapiens.

Member of: Cytokine receptors (family)
Interacts with: IL11 (IP) [PMID 16189514]